Organism: Mucor circinelloides f. lusitanicus (Mucor racemosus var. lusitanicus)

Sub-pathway: pyruvate from D-glyceraldehyde 3-phosphate
Step 1 of 5: Glyceraldehyde-3-phosphate dehydrogenase 1, gene GPD1, UniProt Q9C136, EC 1.2.1.12
  D-glyceraldehyde 3-phosphate + phosphate + NAD(+) = (2R)-3-phospho-glyceroyl phosphate + NADH + H(+) [RHEA:10300]
  Location: Cytoplasm
Step 1 of 5: Glyceraldehyde-3-phosphate dehydrogenase 2, gene GPD2, UniProt Q96UF2, EC 1.2.1.12
  D-glyceraldehyde 3-phosphate + phosphate + NAD(+) = (2R)-3-phospho-glyceroyl phosphate + NADH + H(+) [RHEA:10300]
  Location: Cytoplasm
Step 1 of 5: Glyceraldehyde-3-phosphate dehydrogenase 3, gene GPD3, UniProt Q96UF1, EC 1.2.1.12
  D-glyceraldehyde 3-phosphate + phosphate + NAD(+) = (2R)-3-phospho-glyceroyl phosphate + NADH + H(+) [RHEA:10300]
  Location: Cytoplasm

Pathway: glycolysis (carbohydrate degradation) in Mucor circinelloides f. lusitanicus (Mucor racemosus var. lusitanicus).
